Relations of Homo sapiens BRIX1 in Comparative Toxicogenomics Database, through Pathway Commons
This database curates links between chemicals and genes. Its gene-to-gene pairs are inferred by rule, often only because both genes are linked to the same chemical, so the cited papers may not show a direct effect.

BRIX1 has its expression controlled by FGF2 [PMID 37664457]; INS [PMID 28628672].
BRIX1 has its state changed by OGA.
BRIX1 is affected by 17beta-estradiol [PMID 22574217, 31614463]; 2,3,7,8-tetrachlorodibenzodioxine [PMID 20106945]; 3-isobutyl-1-methyl-7H-xanthine [PMID 28628672]; 4,4'-sulfonyldiphenol [PMID 34186270]; 5-fluorouracil [PMID 16510598]; CGP 52608 [PMID 28238834]; FR900359 [PMID 37730182]; Resveratrol [PMID 23557933]; aflatoxin B1 [PMID 22100608, 27153756]; all-trans-retinoic acid [PMID 33167477]; atrazine [PMID 22378314]; bisphenol A [PMID 27685785, 28628672, 29275510, 33221593, 34186270]; calcitriol [PMID 21592394]; coumarin [PMID 35688186]; cyclosporin A [PMID 25562108]; dexamethasone [PMID 28628672]; dicrotophos [PMID 28302478]; enzyme inhibitor [PMID 23301498]; hydrogen peroxide [PMID 20044591]; indometacin [PMID 28628672]; ivermectin [PMID 32959892]; nickel atom [PMID 14575637]; phenobarbital [PMID 19159669]; progesterone [PMID 18037150]; ribonucleotide.
BRIX1 is affected by silicon dioxide [PMID 25895662]; testosterone [PMID 21592394]; trichostatin A [PMID 14575637, 28542535]; urethane [PMID 28818685].
BRIX1 is in a complex with RORA.